AMACR: pathway-derived functional interactions
Reactome functional interaction network. Organism: Homo sapiens.

AMACR is functionally linked, without direction, to [same complex, shared input] PEX10, PEX12, PEX13, PEX14, PEX2, PEX5.